MNXR120590: 1-acylglycerol-3-phosphate O-acyltransferase

Reaction: 1-hexadecanoyl-2-tetradecanoyl-sn-glycero-3-phosphate + a soluble [acyl-carrier protein] = O-(S-tetradecanoylpantetheine-4'-phosphoryl)-L-serine residue + 1-hexadecanoyl-sn-glycero-3-phosphate
Mass and charge balanced.
Compounds:
- 1-hexadecanoyl-2-tetradecanoyl-sn-glycero-3-phosphate (MNXM66466; chebi:72858), C33H63O8P, charge -2, SMILES CCCCCCCCCCCCCCCC(=O)OC[C@H](COP(=O)([O-])[O-])OC(=O)CCCCCCCCCCCCC
- a soluble [acyl-carrier protein] (MNXM740695; metacycM:ACP), C14H25N3O8PS*2, charge -1, SMILES [*]N[C@@H](COP(=O)([O-])OCC(C)(C)[C@@H](O)C(=O)NCCC(=O)NCCS)C([*])=O
- O-(S-tetradecanoylpantetheine-4'-phosphoryl)-L-serine residue (MNXM728549; chebi:78477), C28H51N3O9PS*2, charge -1, SMILES [*]N[C@@H](COP(=O)([O-])OCC(C)(C)[C@@H](O)C(=O)NCCC(=O)NCCSC(=O)CCCCCCCCCCCCC)C([*])=O
- 1-hexadecanoyl-sn-glycero-3-phosphate (MNXM732965; chebi:57518), C19H37O7P, charge -2, SMILES CCCCCCCCCCCCCCCC(=O)OC[C@@H](O)COP(=O)([O-])[O-]
EC numbers: 2.3.1.51 (1-acylglycerol-3-phosphate O-acyltransferase)

The same reaction in each source database:
- MetaCyc RXN-17024: 1-palmitoyl-sn-glycerol 3-phosphate + a myristoyl-[acp] => 1-palmitoyl-2-myristoyl phosphatidate + a soluble [acyl-carrier protein]
